Cd86: innate immunity interactions
Curated in InnateDB. Organism: Mus musculus.

- Irf4 physically associates with Cd86 promoter (physical association; Cd86 DNA). chromatin immunoprecipitation assay, dendritic cell, bone marrow, PMID 21119111
- Rela physically associates with Cd86 promoter (physical association; Cd86 DNA). chromatin immunoprecipitation assay, dendritic cell, bone marrow, PMID 21119111
- Sfpi1 physically associates with Cd86 promoter (physical association; Cd86 DNA). chromatin immunoprecipitation assay, dendritic cell, bone marrow, PMID 21119111